LncRNAs Mediating Wnt/Beta-Catenin Signaling in HCC
Roles of lncRNAs Mediating Wnt/β-Catenin Signaling in HCC. Yating Xu, et al. Front Oncol. 2022;12:831366. PMC8959654, F1

The regulation of lncRNAs in HCC at the epigenetic, transcriptional or posttranscriptional level. (A) LncRNA HOTAIR upregulates DNMTs to increase the methylation of the promoter of miR-122, decreasing the expression of miR-122 to stimulate HCC cell proliferation. (B) The interaction of lncRNA H19 and the hnRNP U/PCAF/RNA pol II complex upregulates the transcriptional expression of the miR-200 family. (C) LncRNA MALAT1 is highly expressed and induces the progression of HCC by triggering the Wnt pathway.

Automatic matches of the figure's words to Homo sapiens gene names (unchecked): H19, HNRNPU, NDUFA13, HOTAIR, MALAT1, CTNNB1, SRSF1
